Relations of Homo sapiens beta-D-glucosyl-N-acylsphingosine in HumanCyc, through Pathway Commons
Pathway Commons derived these pairs by rule from the database's reactions. Any PMIDs belong to those reactions, and may not test the pair.

beta-D-glucosyl-N-acylsphingosine is used to produce D-glucopyranose; N-acylsphingosine; beta-D-glucosylsphingosine(1+); fatty acid.